Signal transduction mechanism of exosomes in diabetic complications (Review)
Signal transduction mechanism of exosomes in diabetic complications (Review). Xueting Li, et al. Exp Ther Med. 2022 Feb;23(2):155. PMC8753976, F3

Role of exosomes in the pathogenesis of DCM. BM-MSCs-Exo carry molecular targeting proteases, such as plasmin, MMP-2 and MMP-9, which activate the TGF-β1/Smad2/3 signaling pathway, thereby promoting cardiac muscle fibrosis. miR-204 carried by islet cells-Exo inhibits the expression of iSIRT1, aggravating myocardial energy mechanism disorders. ADSC-Exos activate the key promoters of the cardiomyocyte apoptosis pathway, caspase12 and CHOP, by targeting GRP78, inducing cardiomyocyte apoptosis. miR-320 carried by CDM-Exos inhibits IGF1, Hsp20 and Ets2, inhibiting cardiac endothelial cell migration and blood vessel formation. EC-Exos release Mst1, inducing cardiomyocyte apoptosis. DCM, diabetic cardiomyopathy; BM-MSCs-Exo, exosomes derived from bone marrow mesenchymal stem cells; ADSC, adipose-derived stem cells; iSIRT1, insulin receptor substrate 1; miR, microRNA; IGF, insulin-like growth factor; Hsp, heat shock protein; CHOP, C/EBP-homologous protein; CRP78, 78-kD glucose-regulated protein; CDM, cardiomyocyte; Ets2, E26 transformation-specific proto-oncogene 2; Mst1, mammalian ste20-like kinase-1; EC, endothelial cell.

Possible Homo sapiens genes, matched automatically to the figure's text: MST1, SMAD2, ETS2, IGF1
